Relations of Homo sapiens USP54 in Comparative Toxicogenomics Database, through Pathway Commons
Gene-to-gene relations here were derived automatically, often by joining two papers through a shared chemical. They need not mean that one gene acts on the other.

USP54 is affected by 2,3,7,8-tetrachlorodibenzodioxine [PMID 20106945]; 4,4'-sulfonyldiphenol [PMID 31601247]; CGP 52608 [PMID 28238834]; FR900359 [PMID 37730182]; N(alpha)-methyl-L-tryptophan [PMID 31054353]; acrylamide [PMID 32763439]; aflatoxin B1 [PMID 27153756]; all-trans-retinoic acid [PMID 33167477]; benzo[a]pyrene [PMID 19770486, 20106945, 22316170, 26238291, 27901495]; caffeine [PMID 35688186]; coumestrol [PMID 19167446]; dicrotophos [PMID 28302478]; doxorubicin [PMID 29803840]; methyl methanesulfonate [PMID 23649840]; nickel atom [PMID 25583101]; sodium arsenite [PMID 29319823, 34032870]; valproic acid [PMID 29154799].
USP54 is in a complex with RORA.